Dtnb: innate immunity interactions
Curated in InnateDB. Organism: Mus musculus.

Complex of 291 interactors (physical association; G3bp1 rna, Mug1 rna, Sepsecs rna, Kif24 rna, Rtn3 rna, Tmem210 rna, Bpifb5 rna, Bcas1 rna, Mamld1 rna, 4933411K16Rik rna, Mfge8 rna, Tead3 rna, Cope rna, P4htm rna, Dnttip1 rna, Rab11fip2 rna, Dnajc10 rna, Src rna, Fbxo28 rna, Fstl4 rna, Mrpl15 rna, Zc3h10 rna, Mob3b rna, Mt4 rna, Bdkrb1 rna, Hmox1 rna, 6030452D12Rik rna, Ubr3 rna, Ikbke rna, Ctnna1 rna, Dcaf7 rna, Kndc1 rna, Camk1g rna, Dcaf5 rna, Hira rna, Ranbp2 rna, Kpnb1 rna, Mink1 rna, BC025446 rna, 1700019G17Rik rna, Ddx17 rna, Taar9 rna, Pgf rna, Mapk8ip2 rna, Rps2 rna, Slc25a4 rna, Chid1 rna, Slc25a1 rna, Pycrl rna, Tmprss3 rna, Gm6460 rna, Draxin rna, Tnxb rna, Fus rna, Rangap1 rna, Stk17b rna, Gtpbp6 rna, Fgfr4 rna, Miox rna, 2310061C15Rik rna, Tnrc6c rna, Nlrc5 rna, Epn1 rna, Dlst rna, Neu1 rna, Asb13 rna, Rere rna, Luc7l2 rna, Srsf1 rna, Ccnc rna, Ebf4 rna, Chd4 rna, Mknk2 rna, Hadh rna, Scarf2 rna, 2310036O22Rik rna, Acsf2 rna, Cxcr4 rna, Ddi2 rna, Mtch2 rna, Zfp692 rna, Ifngr2 rna, March6 rna, Rundc3a rna, Snhg3 rna, Kpna2 rna, Sox15 rna, BC005537 rna, Hdac10 rna, Pcsk7 rna, Npm3 rna, Pfkl rna, Gabarap rna, Serpina10 rna, Ddx51 rna, Sdk2 rna, Csnk1g2 rna, Pi4ka rna, Rnf115 rna, Sumo3 rna, Gnpat rna, Masp2 rna, Tbrg4 rna, Vamp2 rna, Sdf2l1 rna, Alg9 rna, Cth rna, Parvg rna, Tssk5 rna, Sh3rf1 rna, Zranb2 rna, Sec24c rna, Recql5 rna, Psmd6 rna, Parl rna, Rsl24d1 rna, Rnf5 rna, Mdn1 rna, Rab4b rna, Rexo1 rna, Thumpd3 rna, Atp13a2 rna, Pou2af1 rna, Timm23 rna, Chd3 rna, Tmbim6 rna, Ifrd2 rna, Srsf5 rna, Gnas rna, Smg5 rna, Hnrnpab rna, Mal rna, Pex19 rna, Srpr rna, Rnf4 rna, Olfr1163 rna, Traf2 rna, Bap1 rna, Aspa rna, Shisa5 rna, Acaca rna, Ddx50 rna, Olfr684 rna, Rbx1 rna, Coq6 rna, Dtnb rna, Eif4g1 rna, Morc2a rna, Opn5 rna, Anapc2 rna, Lrrc33 rna, Rabggtb rna, Pdia6 rna, Tcf3 rna, Glt8d1 rna, Wdr61 rna, Inhbb rna, Adnp2 rna, Ilf3 rna, Ubp1 rna, Ranbp3 rna, R3hdm1 rna, Mcm7 rna, Xrn2 rna, Hiat1 rna, Mcm4 rna, Pa2g4 rna, P2rx4 rna, Dand5 rna, Slc29a1 rna, Elovl1 rna, Ccna2 rna, Rbm38 rna, Dtymk rna, Appbp2 rna, ORF61 rna, Mef2d rna, Mkrn1 rna, Tkt rna, Ddx49 rna, Dgkz rna, Amy1 rna, Nat10 rna, Ankzf1 rna, Cabin1 rna, Ptp4a2 rna, Lactb2 rna, Pml rna, Imp3 rna, Polr2d rna, Bst2 rna, Emd rna, 2010204K13Rik rna, D4Wsu53e rna, Lrrc71 rna, Rcl1 rna, Arhgap23 rna, Ahcy rna, Bhlhe40 rna, Cyb5r1 rna, Bag3 rna, Ivns1abp rna, Lphn1 rna, Ak2 rna, Spcs3 rna, Tug1 rna, Nedd8 rna, B4galt1 rna, Pitpnm2 rna, 2410001C21Rik rna, Actc1 rna, Rasal1 rna, Rnf123 rna, TDPOZ1 rna, 1300001I01Rik rna, Xrcc6bp1 rna, Rer1 rna, Cyb5b rna, Pcnp rna, Stmn1 rna, Nup62 rna, Gna11 rna, Ncapd2 rna, Dpp7 rna, Vipas39 rna, Arfgap1 rna, Cd72 rna, Mll2 rna, Klhdc2 rna, Mll3 rna, Rmnd1 rna, 2810008D09Rik rna, Wdr77 rna, Slc35c2 rna, Tlk2 rna, Pdcd6 rna, Irf3 rna, Rgl2 rna, Rrnad1 rna, Clk1 rna, BC005624 rna, Zcchc17 rna, Fermt3 rna, Dync1li1 rna, Ing4 rna, Ace rna, Mettl22 rna, Tef rna, Dnaja3 rna, Pafah1b3 rna, Pdcd11 rna, Atp2a1 rna, Sall1 rna, Ctsa rna, Atg4d rna, Rbm6 rna, Slc25a12 rna, Psmb7 rna, Dctn2 rna, Ino80 rna, Chtop rna, Fbxl3 rna, Bmi1 rna, Csnk1d rna, Arl1 rna, Clcn4-2 rna, Tuba3a rna, Oxct1 rna, Trim25 rna, Tbc1d23 rna, Pnp rna, Mbtd1 rna, Trim11 rna, Akt3 rna, Kif1c rna, Prpsap1 rna, Smap2 rna, Larp1 rna, Olfr456 rna, Supt4h1 rna, Spata2 rna, Uhrf1bp1l rna, Sae1 rna). rna immunoprecipitation, B cell, spleen, PMID 23553835